Text mining of the figure suggests these Homo sapiens genes: TRPV1, HMGB1, ABCC6, GREM2, SFRP2, ACTR2, SMAD6, ID3, ID2, SMAD5, SMAD1, SMAD7, SMAD2, SMAD3, SMAD4
Text mining of the figure suggests these Mus musculus genes: Trpv1, Hmgb1, Abcc6, Grem2, Sfrp2, Actr2, Smad6, Id3, Id2, Smad5, Smad1, Smad7, Smad2, Smad3, Smad4

Caption: Schematic representation of the role of the TGF-β-Smad and BMP-Smad signaling pathways in myocardial infarction and the mechanisms of some associated potential therapies. Activation of the TGF-β-Smad signaling pathway may be associated with collagen synthesis, cardiac fibrosis, apoptosis, and inflammation. In contrast, activation of the BMP-Smad signaling pathway may be associated with cardiomyocyte regeneration, anti-inflammation, and anti-apoptosis.
Paper: The expression of Smad signaling pathway in myocardium and potential therapeutic effects. Yuping Duan, et al. Histol Histopathol. ;32(7):651-659. PMC5637726, F1
Pathway figure: The role of the TGF-Beta-Smad and BMP-Smad signaling pathways in myocardial infarction and the mechanisms of some associated potential therapies
